Caption: Informatics triage strategy. Two methods were undertaken to select a total of 100 genes of highest interest: ranking target genes of interest based on the maximum positive or negative -fold induction of ApoA-I secretion (n = 50) or curating genes of interest based on existence of genetic associations to HDL/ApoA-I levels in human, phenotype associations in knock-out mice, pathway associations and multiplicity of independent hits in a given pathway, literature text mining, and druggability. After collating the list of genes, additional literature-based research was conducted to determine which genes of interest were tractable from a drug development perspective (n = 59). Individual siRNAs to each gene of interest were tested for the ability to modulate ApoA-I protein, and 40 genes were confirmed as active. GWAS, genome-wide association study; MESH, medical subject headings; HuGE, human genome epidemiology.
Paper: Genome-wide Screen for Modulation of Hepatic Apolipoprotein A-I (ApoA-I) Secretion. Rebecca R. Miles, et al. J Biol Chem. 2013 Mar 1;288(9):6386-6396. PMC3585073, F2
Pathway figure: Informatics triage strategy
